# 3'-O-(4-Benzoyl)benzoyl ATP
KEGG compound C13744
Also called: BzATP

## Properties
  Formula: C24H24N5O15P3
  Exact mass: 715.0482
  Mol weight: 715.3931

## Cross-references
  CAS: 81790-82-1
  PubChem: 586333
  ChEBI: 34316
  NIKKAJI: J413.969K
